Reactions and enzymes of one metabolic pathway
- 4-aminobutyrate-2-oxoglutarate transaminase (EC 2.6.1.19) [Homo sapiens ABAT; Mus musculus Abat; Saccharomyces cerevisiae S288C UGA1; Escherichia coli K-12 gabT, puuE; Bacillus subtilis subsp. subtilis str. 168 gabT]; diamine transaminase (EC 2.6.1.29) [Escherichia coli K-12 patA]; putrescine-2-oxoglutarate transaminase (EC 2.6.1.82) [Escherichia coli K-12 patA]: putrescine + 2-oxoglutarate = 4-aminobutanal + L-glutamate
   note: natural substrates
   ids: KEGG R01155,R07275; MetaCyc DIAMTRANSAM-RXN,PUTTRANSAM-RXN; BRENDA BR47680,BR48746
-  (EC 1.2.1); aminobutyraldehyde dehydrogenase (EC 1.2.1.19) [Homo sapiens ALDH1A1, ALDH9A1, ALDH2; Mus musculus Aldh1a1, Aldh9a1, Aldh2; Escherichia coli K-12 patD, puuC; Arabidopsis thaliana ALDH10A8, ALDH10A9]; succinate-semialdehyde dehydrogenase (NAD+) (EC 1.2.1.24) [Homo sapiens ALDH2, ALDH5A1; Mus musculus Aldh2, Aldh5a1; Escherichia coli K-12 puuC; Arabidopsis thaliana ALDH5F1]; aldehyde dehydrogenase (NAD+) (EC 1.2.1.3) [Homo sapiens ALDH1A1, ALDH1B1, ALDH3A2, ALDH3B2, ALDH7A1, ALDH9A1, ALDH2; Mus musculus Aldh1a1, Aldh1a7, Aldh1b1, Aldh3a2, Aldh3b2, Aldh3b3, Aldh7a1, Aldh9a1, Aldh2; Saccharomyces cerevisiae S288C ALD2, ALD3, HFD1; Arabidopsis thaliana ALDH22A1, ALDH2B4, ALDH2B7, ALDH2C4, ALDH3F1, ALDH3H1, ALDH3I1, ALDH7B4; Bacillus subtilis subsp. subtilis str. 168 ywdH, aldX, dhaS, aldY]; 4-trimethylammoniobutyraldehyde dehydrogenase (EC 1.2.1.47) [Homo sapiens ALDH9A1; Mus musculus Aldh9a1; Arabidopsis thaliana ALDH10A8, ALDH10A9]; gamma-guanidinobutyraldehyde dehydrogenase (EC 1.2.1.54) [Arabidopsis thaliana ALDH10A8, ALDH10A9]; betaine-aldehyde dehydrogenase (EC 1.2.1.8) [Homo sapiens ALDH7A1; Mus musculus Aldh7a1; Escherichia coli K-12 betA, betB; Arabidopsis thaliana ALDH10A8, ALDH10A9; Bacillus subtilis subsp. subtilis str. 168 gbsA]: 4-aminobutanal + NAD+ + H2O = 4-aminobutanoate + NADH + H+
   note: natural substrates
   ids: KEGG R02549; MetaCyc AMINOBUTDEHYDROG-RXN; SABIO-RK 2464; BRENDA BR29390
Gene names in square brackets are Swiss-Prot proteins with that EC number.

Pathway: putrescine degradation I (MetaCyc pathway; reactions matched in BKMS-react)